MNXR123343: RXN0-6974.c

Reaction: glycyl-L-methionine (MNXM1370109) + H2O (WATER) = glycine (MNXM29) + L-methionine (MNXM738804)
Mass and charge balanced.
Compounds:
- glycyl-L-methionine (MNXM1370109; chebi:74393), C7H14N2O3S, charge 0, SMILES CSCC[C@H](NC(=O)C[NH3+])C(=O)[O-]
- H2O (WATER; mnx:WATER), H2O, charge 0, SMILES [H]O[H]
- glycine (MNXM29; chebi:57305), C2H5NO2, charge 0, SMILES [NH3+]CC(=O)[O-]
- L-methionine (MNXM738804; chebi:57844), C5H11NO2S, charge 0, SMILES CSCC[C@H]([NH3+])C(=O)[O-]
EC numbers: 3.4.13.18 (cytosol non-specific dipeptidase)

The same reaction in each source database:
- MetaCyc RXN0-6974: glycyl-L-methionine + H2O => glycine + L-methionine
- Rhea 37323: glycyl-L-methionine + H2O = L-methionine + glycine
- ModelSEED rxn12635 (RXN0-6974.c; Gly-Met aminopeptidase; aminopeptidase; methionyl aminopeptidase): H2O + Gly-Met = Glycine + L-Methionine
- VMH GLYMET1c: Water + Glycyl-L-methionine => L-methionine + Glycine
